S-adenosyl-L-methionine biosynthesis in Aquifex aeolicus (strain VF5)

Class: Amino-acid biosynthesis

Sub-pathway: S-adenosyl-L-methionine from L-methionine
Step 1 of 1: Probable S-adenosylmethionine synthase, gene mat (aq_1226), UniProt O67275, EC 2.5.1.6
  L-methionine + ATP + H2O = S-adenosyl-L-methionine + phosphate + diphosphate [RHEA:21080]
  Cofactors: Mg(2+)
Step 1 of 1: S-adenosylmethionine synthase, gene metK (aq_1154), UniProt O67222, EC 2.5.1.6
  L-methionine + ATP + H2O = S-adenosyl-L-methionine + phosphate + diphosphate [RHEA:21080]
  Cofactors: Mg(2+), K(+)
  Location: Cytoplasm
  Evidence for the pathway: by sequence model
